MNXR109591: R05444

Reaction: NADH + H(+) + O2 + ethene = oxirane + NAD(+) + H2O
Mass and charge balanced.
Compounds:
- NADH (MNXM10; chebi:57945), C21H27N7O14P2, charge -2, SMILES NC(=O)C1=CN([C@@H]2O[C@H](COP(=O)([O-])OP(=O)([O-])OC[C@H]3O[C@@H](N4C=NC5=C4N=CN=C5N)[C@H](O)[C@@H]3O)[C@@H](O)[C@H]2O)C=CC1
- H(+) (MNXM1; mnx:PROTON), H, charge 1, SMILES [H+]
- O2 (MNXM735438; chebi:15379), O2, charge 0, SMILES O=O
- ethene (MNXM740127; chebi:18153), C2H4, charge 0, SMILES C=C
- oxirane (MNXM2550; chebi:27561), C2H4O, charge 0, SMILES C1CO1
- NAD(+) (MNXM8; chebi:57540), C21H26N7O14P2, charge -1, SMILES NC(=O)C1=CC=C[N+]([C@@H]2O[C@H](COP(=O)([O-])OP(=O)([O-])OC[C@H]3O[C@@H](N4C=NC5=C4N=CN=C5N)[C@H](O)[C@@H]3O)[C@@H](O)[C@H]2O)=C1
- H2O (WATER; mnx:WATER), H2O, charge 0, SMILES [H]O[H]
EC numbers: 1.14.13.69 (alkene monooxygenase)

The same reaction in each source database:
- KEGG R05444: Ethylene + Oxygen + NADH + H+ <=> Ethylene oxide + NAD+ + H2O
- MetaCyc RXN-17580: ethene + dioxygen + NADH + H+ => ethylene oxide + H2O + NAD+
- ModelSEED rxn03744 (R05444): NADH + O2 + H+ + Ethylene = H2O + NAD + Ethylene oxide
